Relations of Homo sapiens MTA2 in Comparative Toxicogenomics Database, through Pathway Commons
This database curates links between chemicals and genes. Its gene-to-gene pairs are inferred by rule, often only because both genes are linked to the same chemical, so the cited papers may not show a direct effect.

MTA2 has its expression controlled by FGF2 [PMID 37664457]; INS [PMID 28628672].
MTA2 has its state changed by OGA.
MTA2 is affected by 3-isobutyl-1-methyl-7H-xanthine [PMID 28628672]; Cuprizon [PMID 34122009]; FR900359 [PMID 37730182]; Zinc deficiency [PMID 16870260]; aristolochic acid A [PMID 33212167]; atrazine [PMID 22378314]; benzo[a]pyrene [PMID 32234424]; bisphenol A [PMID 31675489]; bisphenol F [PMID 28628672]; cadmium dichloride [PMID 26472689]; caffeine [PMID 35688186]; cisplatin [PMID 27392435]; clozapine [PMID 34122009]; cobalt dichloride [PMID 19320972]; copper(II) sulfate [PMID 19549813]; coumarin [PMID 35688186]; dexamethasone [PMID 28628672]; diethylstilbestrol [PMID 36621641]; enzyme inhibitor [PMID 23301498]; ibuprofen [PMID 17070997]; indometacin [PMID 28628672]; ivermectin [PMID 32959892]; lead(0) [PMID 28903495]; leflunomide [PMID 28988120]; menadione [PMID 20044591].
MTA2 is affected by mercury dichloride [PMID 27188386]; myclobutanil [PMID 25461557]; rofecoxib [PMID 17070997]; thimerosal [PMID 27188386]; trichostatin A [PMID 28542535]; vorinostat [PMID 27188386]; zinc dichloride [PMID 16870260].